Relations of Homo sapiens H4C13 in PhosphoSitePlus, through Pathway Commons

H4C13 has its phosphorylation controlled by PAK2 [PMID 16674116, 16807684, 17494752, 18212344, 18669648, 19690332 and 35 more]; TNK2 [PMID 17360941, 18083107, 19764811, 20068231, 20164059, 20833797 and 16 more]; TRPM6 [PMID 17644761, 28784805, 30270107].